Reaction catalysed:
- a 14alpha-methyl steroid + 3 reduced [NADPH--hemoprotein reductase] + 3 O2 = a Delta(14) steroid + formate + 3 oxidized [NADPH--hemoprotein reductase] + 4 H2O + 4 H(+)
Rhea reactions: obtusifoliol + 3 reduced [NADPH--hemoprotein reductase] + 3 O2 = 4alpha-methyl-5alpha-ergosta-8,14,24(28)-trien-3beta-ol + formate + 3 oxidized [NADPH--hemoprotein reductase] + 4 H2O + 4 H(+) (RHEA:14917); lanosterol + 3 reduced [NADPH--hemoprotein reductase] + 3 O2 = 4,4-dimethyl-5alpha-cholesta-8,14,24-trien-3beta-ol + formate + 3 oxidized [NADPH--hemoprotein reductase] + 4 H2O + 4 H(+) (RHEA:25286); a 14alpha-methyl steroid + 3 reduced [NADPH--hemoprotein reductase] + 3 O2 = a Delta(14) steroid + formate + 3 oxidized [NADPH--hemoprotein reductase] + 4 H2O + 4 H(+) (RHEA:54028)
Cofactors recorded on its proteins: heme (35)
Pathways recorded on its proteins:
- Steroid biosynthesis; zymosterol biosynthesis; zymosterol from lanosterol (23)
- Steroid biosynthesis; sterol biosynthesis (5)
- Steroid metabolism; ergosterol biosynthesis (5)

Swiss-Prot proteins (35 in 31 organisms):
- Acanthamoeba polyphaga mimivirus (APMV): MIMI_L808 (Q5UQI3)
- Arabidopsis thaliana (Mouse-ear cress): CYP51G1 (Q9SAA9)
- Aspergillus flavus (strain ATCC 200026 / FGSC A1120 / IAM 13836 / NRRL 3357 / JCM 12722 / SRRC 167): cyp51A (B8N2C8), cyp51B (B8NFL5), cyp51c (B8NUK6)
- Aspergillus fumigatus (strain ATCC MYA-4609 / CBS 101355 / FGSC A1100 / Af293) (Neosartorya fumigata): cyp51A (Q4WNT5), cyp51B (E9QY26)
- Aspergillus nomiae NRRL (strain ATCC 15546 / NRRL 13137 / CBS 260.88 / M93): rstn2 (A0A0L1JEW4)
- Aspergillus sclerotiorum: resB (P0DXU9)
- Bos taurus (Bovine): CYP51A1 (Q4PJW3)
- Candida albicans (strain SC5314 / ATCC MYA-2876) (Yeast): ERG11 (P10613)
- Candida glabrata (strain ATCC 2001 / BCRC 20586 / JCM 3761 / NBRC 0622 / NRRL Y-65 / CBS 138) (Yeast) (Nakaseomyces glabratus): ERG11 (P50859)
- Candida tropicalis (Yeast): ERG11 (P14263)
- Cunninghamella elegans: CYP51 (Q9UVC3)
- Danio rerio (Zebrafish) (Brachydanio rerio): cyp51 (Q1JPY5)
- Dictyostelium discoideum (Social amoeba): cyp51 (Q1ZXH9)
- Eremothecium gossypii (strain ATCC 10895 / CBS 109.51 / FGSC 9923 / NRRL Y-1056) (Yeast) (Ashbya gossypii): ERG11 (Q759W0)
- Erysiphe necator (Grape powdery mildew) (Uncinula necator): CYP51 (O14442)
- Gibberella zeae (strain ATCC MYA-4620 / CBS 123657 / FGSC 9075 / NRRL 31084 / PH-1) (Wheat head blight fungus) (Fusarium graminearum): CYP51A (I1RJR2), CYP51B (I1RBR4)
- Homo sapiens (Human): CYP51A1 (Q16850)
- Macaca fascicularis (Crab-eating macaque) (Cynomolgus monkey): CYP51A1 (Q4R8S6)
- Mus musculus (Mouse): Cyp51a1 (Q8K0C4)
- Mycosarcoma maydis (Corn smut fungus) (Ustilago maydis): ERG11 (P49602)
- Penicillium italicum (Blue mold): CYP51 (Q12664)
- Pichia kudriavzevii (Yeast) (Issatchenkia orientalis): CYP51 (Q02315)
- Pongo abelii (Sumatran orangutan) (Pongo pygmaeus abelii): CYP51A1 (Q5RE72)
- Pyrenophora dematioidea (Helminthosporium dematioideum): ORF1 (P0DXV0)
- Rattus norvegicus (Rat): Cyp51a1 (Q64654)
- Saccharomyces cerevisiae (strain ATCC 204508 / S288c) (Baker's yeast): ERG11 (P10614)
- Schizosaccharomyces pombe (strain 972 / ATCC 24843) (Fission yeast): erg11 (Q09736)
- Sorghum bicolor (Sorghum) (Sorghum vulgare): CYP51 (P93846)
- Sus scrofa (Pig): CYP51A1 (O46420)
- Triticum aestivum (Wheat): CYP51 (P93596)
- Trypanosoma cruzi (strain CL Brener): CYP51 (Q7Z1V1)

This is EC 1.14.14.154, sterol 14alpha-demethylase.
Other names: CYP51; cytochrome P450 51; lanosterol 14alpha-demethylase; lanosterol 14-demethylase; obtusufoliol 14-demethylase
Class: Oxidoreductases (EC 1.-.-.-) > Acting on paired donors, with incorporation or reduction of molecular oxygen. The oxygen incorporated need not be derived from O2 (EC 1.14.-.-) > With reduced flavin or flavoprotein as one donor, and incorporation of one atom of oxygen (EC 1.14.14.-)
Comments:
- This cytochrome P450 (heme-thiolate) enzyme acts on a range of steroids with a 14alpha-methyl group, such as obtusifoliol and lanosterol.
- The enzyme catalyzes a hydroxylation and a reduction of the 14alpha-methyl group, followed by a second hydroxylation, resulting in the elimination of formate and formation of a 14(15) double bond.
- Formerly EC 1.14.13.70.
